Actbeta
Organism: Drosophila melanogaster
Protein name: Inhibin beta chain

Receptors in cell-cell communication lists:
babo (Receptor protein serine/threonine kinase babo): listed by FlyPhoneDB, FlyPhoneDB2; TGF beta signaling pathway; high rank; annotation
put (Receptor protein serine/threonine kinase put): listed by FlyPhoneDB, FlyPhoneDB2; TGF beta signaling pathway; high rank; annotation
tkv: listed by FlyPhoneDB, FlyPhoneDB2; TGF beta signaling pathway; high rank; annotation
wit: listed by FlyPhoneDB, FlyPhoneDB2; TGF beta signaling pathway; high rank; annotation
Ret: listed by FlyPhoneDB2; other; moderate rank; prediction